Pathway figure: Differentially expressed gene distribution in the rno03320 pathway
Paper: Genomic expression profiling and bioinformatics analysis on diabetic nephrology with ginsenoside Rg3. Juan Wang, et al. Mol Med Rep. 2016 Aug;14(2):1162-1172. PMC4940079, F6
Automatic matches of the figure's words to Homo sapiens gene names (unchecked): PLTP, LPL, MMP1, UCP1, ILK, UBC, AQP7

Caption: Differentially expressed gene distribution in the rno03320 pathway. Differentially express genes in the DN control group compared with the normal control group were shown to be associated with the PPAR signaling pathway. Red, downregulated genes; pale green, species specific genes. PPAR, peroxisome proliferator-activated receptor.
